Text mining of the figure suggests these Homo sapiens genes: TSLP, TLR4, XBP1, DLG5, ECM1, IL23R, IL12B, STAT3, JAK2, CCR6, CARD9, NOD2, IRGM, ATG16L1, IRF5, LRRK2, PTPN2, TNFAIP3, NLRP3, IL18RAP, IL10, ARPC2, ITLN1, SLC22A5, DMBT1, PTGER4

Caption: Molecular pathways associated with inflammatory bowel disease. Genes belonging to the same pathway are grouped in the same arrow. Genetic associations in Crohn's disease and ulcerative colitis are shown. Ig, immunoglobulin; TSLP, thymic stromal lymphopoietin; RA, retinoic acid; ROS, reactive oxygen species; NSAIDs, non-steroidal anti-inflammatory drugs; HSP, heat shock protein; PRR, pattern-recognition receptor; XBP1, X-box binding protein; NOD2, nucleotide-binding oligomerization domain-containing protein; ATG16L1, autophagy-related protein 16-1; TLR, Toll-like receptor; MHC, major histocompatibility complex; DLG5, discs large homologue 5; ECM1, extracellular matrix protein 1; ITLN1, interlactin 1; SLC22A5, solute carrier family 22 member 5; DMBT1, deleted in malignant brain tumors 1; PTGER4, prostaglandin E receptor 4; TNF-a, tumor necrosis factor alpha; IL, interleukin; JAK2, Janus kinase 2; STAT3, signal transducer and activator of transcription; CCR6, C-C-chemokine receptor type 6; NOD2, nucleotide-binding oligomerization domain-containing protein 2; CARD9, caspase recruitment domain-containing protein 9; IRF5, interferon regulatory factor 5; IRGM, immunity-related guanine triphosphatase family M protein; LRRK2, leucine-rich repeat kinase 2; TNFAIP3, TNF-a-induced protein 3; PTPN2, protein tyrosine phosphatase, non-receptor type 2; NLRP3, NACHT, LRR and PYD domains-containing protein 3; IL18RAP, Interleukin 18 receptor accessory protein; ICOSL, inducible T-cell co-stimulator ligand; ARPC2, actin related protein 2/3 complex subunit 2 ().
Paper: Calprotectin as a diagnostic tool for inflammatory bowel diseases. Marianthi Chatzikonstantinou, et al. Biomed Rep. 2016 Oct;5(4):403-407. PMC5038578, F1
Pathway figure: Molecular pathways associated with inflammatory bowel disease
